# T-box(Leu) regulon

Organism: Clostridium sp. OhILAs
Source: RegPrecise 3
Regulator type: RNA regulatory element
Size: 1 genes in 1 operons
Method: comparative genomics reconstruction; positions are relative to the first gene's start codon

Regulated operons:
- leuS. Element: AAAAGTTGCTGTGAA... at -301 (score 104.3). Genes: leuS (Clos_2587): Leucyl-tRNA synthetase (EC 6.1.1.4).

Biological process: Amino acid metabolism
Effector: Leu-tRNA
Regulator family: RF00230
Regulog: T-box(Leu) - Clostridiaceae
